# Small Mitochondrial Integral Membrane Protein (SMIM)
Organism: Homo sapiens
Source: TCDB, family

Members (2):
1. SMIM1, SMIM2